Transport systems of one family in the Transporter Classification Database (P-P-bond-hydrolysis-driven transporters).

The f1 assembly/export channel of 348 aas and possibly 3 TMSs at residues 130, 155 and 240.
Example: The phage f1 export apparatus pI (spP03657) pIV (spP03666) (TC #1.B.22.5.1) Thioredoxin (spP02274) [Bacteriophage]
Substrates: protein
Protein: I (P03657) - Gene 1 protein - Enterobacteria phage f1 (Bacteriophage f1) - 2 TMS - Host membrane / Single-pass membrane protein
PMIDs: 6282703, 6292494, 10564514

zonular occludens toxin, Zot, domain-containing protein of 279 aas and 1 C-terminal TMS. There are two additional regions of hydrophobicity that could be TMSs, at residue 120 and at residue 160.
Example: Toxin of Amphritea japonica
Protein: WP_201356433.1 - zonular occludens toxin domain-containing protein - Amphritea japonica

Phage morphogenesis protein of 334 aas and possibly 3 TMSs at residues 90, 140 and 240. Vibrio phage VFJ
Example: Morphogenetic protein of Vibrio phage VFJ
Protein: YP_008130281.1 - phage morphogenesis protein - Vibrio phage VFJ - 2 TMS

Together, these records describe The Filamentous Phage Exporter (FPhE) Family (TC 3.A.13).